EC 3.2.1.144: 3-deoxyoctulosonase (BRENDA)
Synonyms: 3-deoxy-D-manno-oct-2-ulosonic acid alpha-ketoside hydrolase, 3-deoxy-octulo-sonase, alpha-Kdo-ase

Li, Y.; Wang, L.; Pavlovat, N.V.; Li, S.; Lee, Y.C. alpha-KDOase activity in oyster and synthesis of alpha- and beta-4-methylumbelliferyl ketosides of 3-deoxy-D-manno-octulosonic acid (KDO) (1997), J. Biol. Chem., 272, 26419-26424.
Organisms: Crassostrea virginica
Protein: oyster
Natural substrates and products: re-lipopolysaccharide + H2O -> 3-deoxy-D-manno-octulosonic acid + lipopolysaccharide
Substrates and products: 4-methylumbelliferyl 3-deoxy-alpha-D-manno-2-octulopyranosidonic acid + H2O -> 3-deoxy-D-manno-octulosonic acid + 4-methylumbelliferone
Specific activity: 1433 µmol/min/mg
Source tissue: hepatopancreas
pH optimum: 4.5 (pH-optimum for natural substrate re-lipopolysaccharide, optimum for 4-methylumbelliferyl 3-deoxy-alpha-D-manno-2-octulopyranosidonic acid at pH 3)
pH stability: 3-8
Purification: Sephacryl S200, SP-Fractogel, Con A-Sepharose, octyl-Sepharose
Names used: alpha-Kdo-ase (enzyme releases alpha linked 3-deoxy-D-manno-octulosonic acid (KDO) from lipopolysaccharides)

Nakagawa, T.; Shimada, Y.; Pavlova, N.V.; Li, S.C.; Li, Y.T. Cloning and expression of 3-deoxy-D-manno-oct-2-ulosonic acid alpha-ketoside hydrolase from oyster hepatopancreas (2015), Glycobiology, 25, 1431-1440 .
Organisms: Crassostrea virginica
Protein: A0A0M3N009
Natural substrates and products: the recombinant alpha-Kdo-ase effectively hydrolyzes the alpha-ketoside in the core-oligosaccharide of the structurally defined lipopolysaccharide (LPS), Re-LPS (Kdo2-lipid A) from Salmonella minnesota strain R595 and Escherichia coli strain D31m4, while Rd-LPS from Salmonella minnesota strain R7, that contains an extra outer core phosphorylated heptose, is only slowly hydrolyzed. The complex type LPS from Neisseria meningitides strains A1 and M992 that contain extra 5-6 sugar units at the outer core are refractory to recombinnat alpha-Kdo-ase
Substrates and products: 4-methylumbelliferyl 3-deoxy-alpha-D-manno-oct-2-ulosonic acid + H2O -> 4-methylumbelliferone + 3-deoxy-D-manno-oct-2-ulosonic acid
Function: evolution (the deduced amino acid sequence of the enzyme contains two Asp boxes (S277PDDGKTW and S328TDQGKTW) commonly found in sialidases)
Localisation: extracellular
Source tissue: hepatopancreas
Subunits: x * 44604, sequence calculation
Cloning: DNA and amino acid sequence determination and analysis, sequence comparisons, functional recombinant expression in Saccharomyces cerevisiae and CHO-S cells, expression in Escherichia coli strains is not successful
Purification: recombinant extracellular enzyme from Pichia pastoris and Saccharomyces cerevisiae in large scale by ultracentrifugation of culture supernatant, followed by two steps ultrafiltration and gel filtration, recombinnat His-tagged enzyme from Pichia pastoris by nickel affinity chromatography and gel filtration
Names used: 3-deoxy-D-manno-oct-2-ulosonic acid alpha-ketoside hydrolase; 3-deoxy-octulo-sonase; alpha-Kdo-ase